SynGO synapse annotation of ced-5
Organism: Caenorhabditis elegans
Type: Gene Ontology causal activity model
Rationale: ced5 mutants exhibit synaptic vesicle clustering defects in AIY interneurons (assessed using confocal microscopy imaging of wild type and mutant worms expressing RAB3-GFP). CED5 effect on SV clustering depends on UNC-40 localisation. CED5 acts through the GTPase CED10 and, in turn, through MIG10. Like ced5 mutants, both ced10 (Figs 3H, I and N) and mig10 mutants (Figs 4C, E and F) also display SV clustering defects that may occur via organisation of presynaptic actin. Neither ced5 nor mig10 mutants affect localisation of active zone proteins SYD1 and SYD2.. Experimental description: Materials and Methods "Worms were raised on NGM plates at 20°C using OP50 Escherichia coli as a food source."
Gene products: ced-5

Annotated activities:
1. activity of ced-5 [confocal microscopy, knockout, over expression analysis: PMID 22451697]
   part of: synaptic vesicle clustering [PMID 22451697]